MNXR204377: reaction in the MetaNetX namespace

Reaction: S-carboxy ibuprofen glucuronide [side 1] = S-carboxy ibuprofen glucuronide [side 2]
Mass and charge balanced. Transport between compartments.
Compounds:
- S-carboxy ibuprofen glucuronide (MNXM1560573; vmhM:caribupglu_S), C19H22O10, charge -2, SMILES CC(CC1=CC=C(C(C)C(=O)OC2OC(C(=O)[O-])C(O)C(O)C2O)C=C1)C(=O)[O-]

The same reaction in each source database:
- VMH CARBIBUP_SGLUthv: S-carboxy ibuprofen glucuronide [cytosol] => S-carboxy ibuprofen glucuronide [extracellular]
- VMH CARIBUPGLU_Sitr: S-carboxy ibuprofen glucuronide [cytosol] => S-carboxy ibuprofen glucuronide [endoplasmic reticulum]
- VMH CARIBUPGLU_St: S-carboxy ibuprofen glucuronide [extracellular] => S-carboxy ibuprofen glucuronide [cytosol]
- VMH CARIBUPGLU_Stex: S-carboxy ibuprofen glucuronide [extracellular] => S-carboxy ibuprofen glucuronide [periplasm]
